# Y4 receptor
Class: G protein-coupled receptor
Family: Neuropeptide Y receptors
Genes: human NPY4R; mouse Npy4r; rat Npy4r

Ligands:
Endogenous: PYY-(3-36) [Pyy|Pyy] (agonist, full agonist; pKi 6.2; rat; PMID 9210181)
Endogenous: neuropeptide Y [NPY|Npy|Npy] (agonist, full agonist; pKi 6.4; rat; PMID 9210181)
Endogenous: neuropeptide Y [NPY|Npy|Npy] (agonist, full agonist; pKi 8.0; human; PMID 7493937)
Endogenous: neuropeptide Y [NPY|Npy|Npy] (agonist, full agonist; pKi 6.4-8.8; rat; PMID 9145427, 9210181)
Endogenous: pancreatic polypeptide [PPY] (agonist, full agonist; pKi 8.7-10.9; human; PMID 8643460, 7493937, 16807358, 7592911)
Endogenous: pancreatic polypeptide [Ppy] (agonist, full agonist; pKi 10.3-10.8; rat; PMID 9145427, 8643536, 9210181)
Endogenous: peptide YY [Pyy|Pyy|PYY] (agonist, full agonist; pKi 6.3-8.5; rat; PMID 9145427, 9210181)
Endogenous: peptide YY [Pyy|Pyy|PYY] (agonist, full agonist; pIC50 6.3-8.5; mouse; PMID 8641440)
Endogenous: peptide YY [PYY] (agonist, full agonist; pKi 8.8; human; PMID 7493937)
GR231118 (agonist, full agonist; pKi 9.8; mouse; PMID 16807358)
GR231118 (agonist, full agonist; pIC50 9.5; rat; PMID 10694200)
GR231118 (agonist, full agonist; pKi 9.8; human; PMID 16807358)
NPY [NPY] (agonist, full agonist; pKi 8.7; rat; PMID 9145427)
NPY-(13-36) (pig) (agonist, full agonist; pKi 6.9; human; PMID 7493937)
NPY-(13-36) (pig) (agonist, full agonist; pKi 6.3-8.2; rat; PMID 9145427, 9210181)
NPY-(2-36) (agonist, full agonist; pKi 7.9; rat; PMID 9145427)
NPY-(2-36) (agonist, full agonist; pIC50 5.6-7.1; mouse; PMID 8641440)
NPY-(2-36) (pig) (agonist, full agonist; pKi 7.4; human; PMID 7493937)
NPY-(3-36) (pig) (agonist, full agonist; pKi 7.7; rat; PMID 9145427)
PP-(13-36) (human) (agonist, full agonist; pKi 9.0; rat; PMID 9210181)
PP-(2-36) (human) (agonist, full agonist; pKi 10.4; rat; PMID 9210181)
PP-(20-36) (human) (agonist, full agonist; pKi 8.1; rat; PMID 9210181)
PYY-(13-36) (mouse, rat, pig) (agonist, full agonist; pKi 6.2; rat; PMID 9210181)
PYY-(13-36) (mouse, rat, pig) (agonist, full agonist; pKi 7.5; rat; PMID 9145427)
PYY-(3-36) [PYY] (agonist, full agonist; pKi 7.6; rat; PMID 9145427)
[125I]GR231118 (agonist, full agonist; pKd 9.6; rat; PMID 10694200)
[125I]PP (human) (agonist, full agonist; human)
[125I]PYY (pig) (agonist, full agonist; pKd 9.8; human; PMID 7493937)
[Ala31,Aib32]NPY (pig) (agonist, full agonist; pIC50 6.0; human; PMID 12069595)
[Ile31,Gln34]PP (human) (agonist, full agonist; pKi 9.2; rat; PMID 9210181)
[Leu31,Pro34]NPY (agonist, full agonist; pKi 8.3; rat; PMID 9210181)
[Leu31,Pro34]NPY (agonist, full agonist; pIC50 8.4-9.5; mouse; PMID 8641440)
[Leu31,Pro34]NPY (agonist, full agonist; pKi 7.7; human; PMID 7493937)
[Leu31,Pro34]NPY (agonist, full agonist; pKi 8.3-10.7; rat; PMID 9145427, 8643536, 9210181)
[Leu31,Pro34]NPY (pig) (agonist, full agonist; pIC50 8.4; rat; PMID 10694200)
[Leu31,Pro34]PYY (human) (agonist, full agonist; pKi 10.2; rat; PMID 9145427)
[Leu31,Pro34]PYY (pig) (agonist, full agonist; pIC50 8.0; rat; PMID 10694200)
[Pro34]PYY (human) (agonist, full agonist; pKi 9.5; mouse; PMID 16807358)
[Pro34]PYY (human) (agonist, full agonist; pKi 8.6; rat; PMID 9210181)
[Pro34]PYY (human) (agonist, full agonist; pKi 8.9; human; PMID 16807358)
pancreatic polypeptide [Ppy] (agonist, full agonist; pKi 10.0; human; PMID 16807358)
pancreatic polypeptide [PPY] (agonist, full agonist; pKi 10.6; mouse; PMID 16807358)
pancreatic polypeptide [PPY] (agonist, full agonist; pKi 10.5-10.9; rat; PMID 9145427, 9210181)
pancreatic polypeptide [PPY] (agonist, full agonist; pKi 10.2-10.7; rat; PMID 9145427, 9210181)
pancreatic polypeptide [PPY] (agonist, full agonist; pIC50 8.6; human; PMID 8643460)
pancreatic polypeptide [Ppy] (agonist, full agonist; pKi 10.7; mouse; PMID 16807358)
peptide YY [Pyy|Pyy|PYY] (agonist, full agonist; pKi 6.3; rat; PMID 9210181)
peptide YY [PYY] (agonist, full agonist; pKi 6.4; rat; PMID 9210181)
(S)-VU0637120 (allosteric modulator, negative, selective; pIC50 5.6; human; PMID 33595306)
VU0506013 (allosteric modulator, positive, selective; pEC50 6.9; human; PMID 37339079)
tert-butylphenoxycyclohexanol (allosteric modulator, positive, selective; human; PMID 28795803)
GR231118 (antagonist; pKi 10.8; rat; PMID 9145427)

Rank order of potency: pancreatic polypeptide >> neuropeptide Y = peptide YY (Human)
Rank order of potency: pancreatic polypeptide >> neuropeptide Y = peptide YY (Mouse)
Rank order of potency: pancreatic polypeptide >> neuropeptide Y = peptide YY (Pig)
Rank order of potency: pancreatic polypeptide >> neuropeptide Y = peptide YY (Rat)